Automatic matches of the figure's words to Homo sapiens gene names (unchecked): NPS, MUC1, CD28, CTLA4, MICE

Caption: Enhanced CTL responses in TNBC via MUC1 mRNA nanovaccine and anti-CTLA-4 therapy. Combined immunotherapy with anti-CTLA-4 antibodies and MUC1 mRNA nanovaccines enhances anti-tumor immunity by promoting T cell activation and reducing immunosuppression in the TME. MUC1 nanovaccines are taken up by dendritic cells, leading to antigen presentation and robust CTL activation, amplified by CTLA-4 blockade. This increases CTL infiltration into tumors, triggering apoptosis. The therapy also reduces immunosuppressive cells such as Tregs and myeloid-derived suppressor cells, while upregulating pro-inflammatory cytokines like IFNγ. Additionally, STAT3 pathway inhibition suppresses tumor-supportive signals, further driving tumor cell death. In a 4T1 mouse model, this combined approach results in significant CTL-mediated tumor regression
Paper: Nanovaccines empowering CD8+ T cells: a precision strategy to enhance cancer immunotherapy. Yunfan Lin, et al. Theranostics. 2025;15(7). PMC11898294, F6
Pathway figure: Enhanced CTL responses in TNBC via MUC1 mRNA nanovaccine and anti-CTLA-4 therapy
